3,22-Dimethyl-1,2,23,24-tetradehydro-2,3,22,23-tetrahydrosqualene (cpd31092) in ModelSEED biochemistry

formula C32H54, charge 0, mass 438.4226; SMILES C=C(C)C(C)CC/C(C)=C/CC/C(C)=C/CC/C=C(\C)CC/C=C(\C)CCC(C)C(=C)C; InChIKey LYHFPFHWBXEUPX-AHFVBISTSA-N

Synonyms: (6E,10E,14E,18E)-2,3,6,10,15,19,22,23-octamethyltetracosa-1,6,10,14,18,23-hexaene

KEGG C20412; ChEBI 70861

Formed in:
- S-Adenosyl-L-methionine + 3-Methyl-1,2-didehydro-2,3-dihydrosqualene <=> S-Adenosyl-homocysteine + H+ + 3,22-Dimethyl-1,2,23,24-tetradehydro-2,3,22,23-tetrahydrosqualene (rxn40056)
- 2 S-Adenosyl-L-methionine + Supraene => 2 S-Adenosyl-homocysteine + 2 H+ + 3,22-Dimethyl-1,2,23,24-tetradehydro-2,3,22,23-tetrahydrosqualene (rxn40057)